MNXR112773: R09343

Reaction: dehydrorabelomycin = prejadomycin
Not balanced or not checked.
Compounds:
- dehydrorabelomycin (MNXM5118; chebi:31461), C19H12O5, charge 0, SMILES CC1=CC2=CC(O)=C3C(=O)C4=C(C=CC=C4O)C(=O)C3=C2C(O)=C1
- prejadomycin (MNXM6392; metacycM:CPD-12950), C19H16O5, charge 0, SMILES CC1=CC(=O)[C@@H]2C3=CC4=CC=CC(O)=C4C(O)=C3C(=O)C[C@]2(O)C1

The same reaction in each source database:
- KEGG R09343: 2,3-Dehydro-UWM6 <=> Dehydrorabelomycin
- ModelSEED rxn16184 (R09343): 2,3-Dehydro-UWM6 = 4 H+ + Dehydrorabelomycin
